# mmu-miR-670-5p

Organism: Mus musculus
Source: miRTarBase
Content: experimentally tested microRNA to target interactions; genes are those of the organism named

Weak evidence from HITS-CLIP, PMID 21258322 (4):
Il1rn, Ptprj, Lars2, Wdr25

Weak evidence from HITS-CLIP, PMID 25083871 (6):
- Foxk1 (forkhead box K1)
- Agtrap (angiotensin II, type I receptor-associated protein)
- Trim71 (tripartite motif-containing 71)
- Mgat4a (mannoside acetylglucosaminyltransferase 4, isoenzyme A)
- Tspan12 (tetraspanin 12)
- Snrnp40 (small nuclear ribonucleoprotein 40 (U5))
